C21orf91: innate immunity interactions
Curated in InnateDB. Organism: Homo sapiens.

- C21orf91 interacts with POLR2F (transcriptional regulation; C21orf91 dna). chromatin immunoprecipitation assay, lymphocyte, Burkitt lymphoma cell line, PMID 23994473